Pathway: AMP biosynthesis via de novo pathway
Organism: Bifidobacterium longum (strain NCC 2705)

Class: Purine metabolism

Sub-pathway: AMP from IMP
Step 1 of 2: Adenylosuccinate synthetase, gene purA (BL0549), UniProt Q8G6T9, EC 6.3.4.4
  IMP + L-aspartate + GTP = N(6)-(1,2-dicarboxyethyl)-AMP + GDP + phosphate + 2 H(+) [RHEA:15753]
  Cofactors: Mg(2+)
  Location: Cytoplasm
  Function: Plays an important role in the de novo pathway of purine nucleotide biosynthesis. Catalyzes the first committed step in the biosynthesis of AMP from IMP.
  Evidence for the pathway: by sequence model
